Curated chemical-gene interactions, Comparative Toxicogenomics Database
Organism: Lissachatina fulica

Interactions in context:
- [the compound co-treated with Calcium] results in increased activity of CRP protein (PMID 10840224)

Compound: Adenosine Diphosphate (MeSH D000244)
